Clavulone IV
KEGG compound C13814

Properties
- Formula: C25H34O7
- Exact mass: 446.2305
- Mol weight: 446.5333

Classification
- Lipids > FA  Fatty acyls > FA03 Eicosanoids > FA0312 Clavulones

Cross-references
- CAS: 85611-86-5
- PubChem: 854059
- ChEBI: 34645
- LIPIDMAPS: LMFA03120004
- 3DMET: B04589
- NIKKAJI: J147.199F
